RBMXL1: innate immunity interactions
Curated in InnateDB. Organism: Homo sapiens.

- YWHAE interacts with RBMXL1 (physical association). anti tag coimmunoprecipitation, epithelial cell, embryonic kidney cell line, PMID 20462248